Pectenotoxin 2
KEGG compound C20012
Also called: 43-Deoxypectenotoxin 1; PTX 2

## Properties
- Formula: C47H70O14
- Exact mass: 858.4766
- Mol weight: 859.05

## Classification
- Natural toxins > Marine biotoxins > Diarrhetic shellfish poisoning; DSP > Others

## Cross-references
- CAS: 97564-91-5
- PubChem: 135626478
